Ductal Carcinoma
Organism: Homo sapiens
Source: DisGeNet, disease

Members (4):
1. CA9, HIF1A, SLC2A1, STAT5A